# Penicillin K
KEGG compound C17403
Also called: Penicillin A

## Properties
- Formula: C16H26N2O4S
- Exact mass: 342.1613
- Mol weight: 342.46

## Cross-references
- CAS: 525-97-3
- PubChem: 96023756
- ChEBI: 81064
- NIKKAJI: J13.968H
